MNXR192169: 3alpha,7alpha-Dihydroxy-5beta-cholestanate:CoA ligase (AMP-forming)

Reaction: (25R)-3alpha,7alpha-dihydroxy-5beta-cholestan-26-oyl-CoA (MNXM1104095) + diphosphate (MNXM11) + AMP (MNXM728294) = (25R)-3alpha,7alpha-dihydroxy-5beta-cholestan-26-oate (MNXM1107209) + ATP (MNXM3) + CoA (MNXM727276)
Mass and charge balanced.
EC numbers: 6.2.1.28 (3alpha,7alpha-dihydroxy-5beta-cholestanate--CoA ligase); 6.2.1.7 (cholate--CoA ligase)

The same reaction in each source database:
- MetaCyc 6.2.1.28-RXN: ATP + (25R)-3alpha,7alpha-dihydroxy-5-beta-cholestanate + coenzyme A => AMP + diphosphate + (25R)-3alpha,7alpha-dihydroxy-5beta-cholestanoyl-CoA
- Rhea 21776: (25R)-3alpha,7alpha-dihydroxy-5beta-cholestan-26-oate + ATP + CoA = (25R)-3alpha,7alpha-dihydroxy-5beta-cholestan-26-oyl-CoA + AMP + diphosphate
- ModelSEED rxn03107 (3alpha,7alpha-Dihydroxy-5beta-cholestanate:CoA ligase (AMP-forming); R04507): ATP + CoA + 3alpha,7alpha-Dihydroxy-5beta-cholestanate = PPi + AMP + H+ + 3alpha,7alpha-Dihydroxy-5beta-cholestanoyl-CoA
- ModelSEED rxn14212 (3alpha,7alpha-dihydroxy-5beta-cholestanate:CoA ligase (AMP-forming); (25R)-3alpha,7alpha-dihydroxy-5beta-cholestan-26-oate:CoA ligase (AMP-forming); 3alpha,7alpha-dihydroxy-5beta-cholestanate-CoA ligase; 3alpha,7alpha-dihydroxy-5beta-cholestanoyl coenzyme A synthetase; DHCA-CoA ligase; R08738): ATP + CoA + 3alpha,7alpha-Dihydroxy-5beta-cholestanate = PPi + AMP + H+ + (25R)-3alpha,7alpha-Dihydroxy-5beta-cholestanoyl-CoA
- ModelSEED rxn18999 (3alpha,7alpha-dihydroxy-5beta-cholestanoyl coenzyme A synthetase; (25R)-3alpha,7alpha-dihydroxy-5beta-cholestan-26-oate:CoA ligase (AMP-forming); 3alpha,7alpha-dihydroxy-5beta-cholestanate-CoA ligase; 3alpha,7alpha-dihydroxy-5beta-cholestanate:CoA ligase (AMP-forming); 6.2.1.28-RXN.r; DHCA-CoA ligase): ATP + CoA + 3alpha,7alpha-Dihydroxy-5beta-cholestanate = PPi + AMP + H+ + (25R)-3alpha,7alpha-Dihydroxy-5beta-cholestanoyl-CoA
- VMH DCHOLESTANCOAc: ATP + Coenzyme A + 3alpha,7alpha-Dihydroxy-5beta-cholestanate => AMP + Diphosphate + 3alpha,7alpha-Dihydroxy-5beta-cholestanoyl-CoA
- VMH VLCS2p: Coenzyme A + ATP + 3alpha,7alpha-Dihydroxy-5beta-cholestanate => 3alpha,7alpha-Dihydroxy-5beta-cholestanoyl-CoA + AMP + Diphosphate
- VMH VLCS2r: ATP + Coenzyme A + 3alpha,7alpha-Dihydroxy-5beta-cholestanate => 3alpha,7alpha-Dihydroxy-5beta-cholestanoyl-CoA + AMP + Diphosphate
